1-hexadecanoyl-sn-glycerol 3-phosphate (cpd15327) in ModelSEED biochemistry

formula C19H38O7P, charge -1, mass 409.0

BiGG 1hdecg3p

Formed in:
- 2 H+ + Glycerol-3-phosphate + Palmitoyl-ACP <=> ACP + 1-hexadecanoyl-sn-glycerol 3-phosphate (rxn08549, EC 2.3.1.15)
- H2O + 1,2-dihexadecanoyl-sn-glycerol 3-phosphate <=> H+ + Palmitate + 1-hexadecanoyl-sn-glycerol 3-phosphate (rxn09147, EC 3.1.1.4)
- H+ + Glycerol-3-phosphate + Palmitoyl-CoA <=> CoA + 1-hexadecanoyl-sn-glycerol 3-phosphate (rxn10202, EC 2.3.1.15)
- 1,2-Diacyl-sn-glycerol (1-hexadecanoyl,2-(11Z)-octadecenoyl, 16:0/18:1(11Z)) + 1-hexadecanoyl,2-(11Z)-octadecenoyl-sn-glycerol 3-phosphate <=> 1-hexadecanoyl-sn-glycerol 3-phosphate + Triacylglycerol (16:0/18:1(11Z)/18:1(11Z)) (rxn35023)
- 1-Hexadecanoyl-2-(9Z-octadecenoyl)-sn-glycero-3-phosphate + 1,2-Diacyl-sn-glycerol (1-hexadecanoyl,2-(11Z)-octadecenoyl, 16:0/18:1(11Z)) <=> 1-hexadecanoyl-sn-glycerol 3-phosphate + Triacylglycerol (16:0/18:1(11Z)/18:1(9Z)) (rxn35026)
- 1,2-Diacyl-sn-glycerol (1-hexadecanoyl,2-(9Z)-octadecenoyl, 16:0/18:1(9Z)) + 1-hexadecanoyl,2-(11Z)-octadecenoyl-sn-glycerol 3-phosphate <=> 1-hexadecanoyl-sn-glycerol 3-phosphate + Triacylglycerol (16:0/18:1(9Z)/18:1(11Z)) (rxn35032)
- 1-Hexadecanoyl-2-(9Z-octadecenoyl)-sn-glycero-3-phosphate + 1,2-Diacyl-sn-glycerol (1-hexadecanoyl,2-(9Z)-octadecenoyl, 16:0/18:1(9Z)) <=> 1-hexadecanoyl-sn-glycerol 3-phosphate + Triacylglycerol (16:0/18:1(9Z)/18:1(9Z)) (rxn35035)
- 1,2-Diacyl-sn-glycerol (1-octadecanoyl,2-(9Z)-octadecenoyl, 18:0/18:1(9Z)) + 1-hexadecanoyl,2-(11Z)-octadecenoyl-sn-glycerol 3-phosphate <=> 1-hexadecanoyl-sn-glycerol 3-phosphate + Triacylglycerol (18:0/18:1(9Z)/18:1(11Z)) (rxn35041)
- 1-Hexadecanoyl-2-(9Z-octadecenoyl)-sn-glycero-3-phosphate + 1,2-Diacyl-sn-glycerol (1-octadecanoyl,2-(9Z)-octadecenoyl, 18:0/18:1(9Z)) <=> 1-hexadecanoyl-sn-glycerol 3-phosphate + Triacylglycerol (18:0/18:1(9Z)/18:1(9Z)) (rxn35044)
- 1,2-Diacyl-sn-glycerol (1,2-di-(11Z)-octadecenoyl, 18:1(11Z)/18:1(11Z)) + 1-hexadecanoyl,2-(11Z)-octadecenoyl-sn-glycerol 3-phosphate <=> 1-hexadecanoyl-sn-glycerol 3-phosphate + Triacylglycerol (18:1(11Z)/18:1(11Z)/18:1(11Z)) (rxn35050)
- 1-Hexadecanoyl-2-(9Z-octadecenoyl)-sn-glycero-3-phosphate + 1,2-Diacyl-sn-glycerol (1,2-di-(11Z)-octadecenoyl, 18:1(11Z)/18:1(11Z)) <=> 1-hexadecanoyl-sn-glycerol 3-phosphate + Triacylglycerol (18:1(11Z)/18:1(11Z)/18:1(9Z)) (rxn35053)
- 1,2-Diacyl-sn-glycerol (1-(11Z)-octadecenoyl,2-(9Z)-octadecenoyl, 18:1(11Z)/18:1(9Z)) + 1-hexadecanoyl,2-(11Z)-octadecenoyl-sn-glycerol 3-phosphate <=> 1-hexadecanoyl-sn-glycerol 3-phosphate + Triacylglycerol (18:1(11Z)/18:1(9Z)/18:1(11Z)) (rxn35059)
- 1-Hexadecanoyl-2-(9Z-octadecenoyl)-sn-glycero-3-phosphate + 1,2-Diacyl-sn-glycerol (1-(11Z)-octadecenoyl,2-(9Z)-octadecenoyl, 18:1(11Z)/18:1(9Z)) <=> 1-hexadecanoyl-sn-glycerol 3-phosphate + Triacylglycerol (18:1(11Z)/18:1(9Z)/18:1(9Z)) (rxn35062)
- 1,2-Diacyl-sn-glycerol (1-(9Z)-octadecenoyl,2-(11Z)-octadecenoyl, 18:1(9Z)/18:1(11Z)) + 1-hexadecanoyl,2-(11Z)-octadecenoyl-sn-glycerol 3-phosphate <=> 1-hexadecanoyl-sn-glycerol 3-phosphate + Triacylglycerol (18:1(9Z)/18:1(11Z)/18:1(11Z)) (rxn35068)
- 1-Hexadecanoyl-2-(9Z-octadecenoyl)-sn-glycero-3-phosphate + 1,2-Diacyl-sn-glycerol (1-(9Z)-octadecenoyl,2-(11Z)-octadecenoyl, 18:1(9Z)/18:1(11Z)) <=> 1-hexadecanoyl-sn-glycerol 3-phosphate + Triacylglycerol (18:1(9Z)/18:1(11Z)/18:1(9Z)) (rxn35071)
- 1,2-Diacyl-sn-glycerol (1,2-di-(9Z)-octadecenoyl, 18:1(9Z)/18:1(9Z)) + 1-hexadecanoyl,2-(11Z)-octadecenoyl-sn-glycerol 3-phosphate <=> 1-hexadecanoyl-sn-glycerol 3-phosphate + Triacylglycerol (18:1(9Z)/18:1(9Z)/18:1(11Z)) (rxn35077)
- 1-Hexadecanoyl-2-(9Z-octadecenoyl)-sn-glycero-3-phosphate + 1,2-Diacyl-sn-glycerol (1,2-di-(9Z)-octadecenoyl, 18:1(9Z)/18:1(9Z)) <=> 1-hexadecanoyl-sn-glycerol 3-phosphate + Triacylglycerol (18:1(9Z)/18:1(9Z)/18:1(9Z)) (rxn35080)
Consumed in:
- H+ + Palmitoyl-ACP + 1-hexadecanoyl-sn-glycerol 3-phosphate <=> ACP + 1,2-dihexadecanoyl-sn-glycerol 3-phosphate (rxn08086, EC 2.3.1.51)
- H2O + 1-hexadecanoyl-sn-glycerol 3-phosphate <=> 2 H+ + Glycerol-3-phosphate + Palmitate (rxn08799, EC 3.1.1.5)
- Palmitoyl-CoA + 1-hexadecanoyl-sn-glycerol 3-phosphate <=> CoA + 1,2-dihexadecanoyl-sn-glycerol 3-phosphate (rxn10211, EC 2.3.1.51)
- H+ + 1-hexadecanoyl-sn-glycerol 3-phosphate + 10methyl stearyoyl-ACP <=> ACP + 1,2-sn-glycerol 3-phosphate (rxn10670)
- H+ + 1-hexadecanoyl-sn-glycerol 3-phosphate + 10methyl stearyoyl-ACP <=> ACP + 1-2-sn-glycerol-3-phosphate-C16-C19 (rxn13425)
- 1-hexadecanoyl-sn-glycerol 3-phosphate + cis-octadec-9-enoyl-[acyl-carrier protein] ((9Z)-n-C18:1) <=> 1-Hexadecanoyl-2-(9Z-octadecenoyl)-sn-glycero-3-phosphate + ACP (rxn34847)
- 1-hexadecanoyl-sn-glycerol 3-phosphate + (11Z)-octadecenoyl-coa <=> CoA + 1-hexadecanoyl,2-(11Z)-octadecenoyl-sn-glycerol 3-phosphate (rxn34856)
- Oleoyl-CoA + 1-hexadecanoyl-sn-glycerol 3-phosphate <=> CoA + H+ + 1-Hexadecanoyl-2-(9Z-octadecenoyl)-sn-glycero-3-phosphate (rxn34857)